Reaction: 2,5-Anhydro-D-mannose (MNXM165635) + ATP (MNXM3) = 2,5-Anhydro-D-mannose 6-phosphate (MNXM165636) + ADP (MNXM40333)
Not balanced or not checked.

The same reaction in each source database:
- SABIO-RK: ATP + 2,5-Anhydro-D-mannose = ADP + 2,5-Anhydro-D-mannose 6-phosphate

Names: hexokinase
EC numbers: 2.7.1.1 (hexokinase)
Source identifiers: SABIO-RK 9590
MetaNetX MNXR133826
